EC 2.4.1.16: chitin synthase (BRENDA) (part 2 of 9)

Protein (continued):
- CHS5 (Q8TGV2) (i.e. Exophiala dermatitidis, strain 8656, ATCC 34100, isozyme WdChs5p); Exophiala dermatitidis [Liu 2007]
- CHS5 (Q8TGV2) (isoform CHS5; isoform Chs5); Exophiala dermatitidis [Abramczyk 2009a]
- CHS5 (Q8TGV2) (isoform Chs5); Exophiala dermatitidis [Abramczyk 2009b]
- CHS7 (B5M4A8) (isoform Chs7; isoform CHS7); Pyricularia grisea [Odenbach 2009]
- CHS8 (Q4P9K9) (isoform Mcs1, class V chitin synthase); Ustilago maydis [Treitschke 2010]
- chsA (P30584), chsB (Q00757), chsC (Q92197); Aspergillus nidulans [Lee 2004]
- chsC (P30583), chsA (P30584); Aspergillus nidulans [Ichinomiya 2005]
- chsD (P78611); Aspergillus nidulans [Lee 2005]
- chsIIIb (Q2XVY1), chsIIIa (Q2XVY2) (chsIIIb (Q2XVY1): isoform CHSIIIb, hypothetical; chsIIIa (Q2XVY2): isoform CHSIIIa, hypothetical); Puccinia graminis f. sp. tritici [Broeker 2011]
- ChsVII (R4I3H8) (isolate PHI26, gene chsVII); Penicillium digitatum, Penicillium digitatum CECT 20796 [Gandia 2014]
- CNH02270 (Q5KCU4); Cryptococcus neoformans [Banks 2005]
- csmA (O13281), csmB (Q2L6A0); Aspergillus nidulans [Takeshita 2006]
- D0VE03, D0VE05 (D0VE03: isoform CHS5; D0VE05: isoform Chs7); Fusarium verticillioides [Larson 2011]
- D7NQS8, D7NQS9; Saprolegnia monoica [Brown 2016]
- D7NQS8, D7NQS9 (D7NQS8: isoform Chs1; D7NQS9: isoform Chs2); Saprolegnia monoica [Guerriero 2010]
- EN03 (Q9GV28) (gene BmChsB); Bombyx mori [Zhuo 2014a]
- H6WW31 (gene BmChsA); Bombyx mori [Zhuo 2014b]
- Le.chs1 (A0PAB0) (LeChs1; an edible basidiomycetous mushroom, strain strain SB1226, gene Lechs1, isozyme LeChs1); Lentinula edodes [Nishihara 2007a]
- Q01737; Phytophthora capsici, Phytophthora capsici JX1 [Cheng 2019]
- Q288C6; Atrina rigida [Weiss 2013]
- Q2V6H3; Ostrinia furnacalis [Qu 2012]
- Q3I5Q4 (chitin synthase A; gene A); Spodoptera exigua [Chen 2008]
- Q3I5Q4 (class A chitin synthase gene CHSA); Spodoptera exigua [Chen 2007]
- Q530Z6; Manduca sexta [Broehan 2007]
- Q530Z6, Q8T4U2 (Q530Z6: MsCHS2); Manduca sexta [Zimoch 2005]
- Q5BNB8 (a haploid strain, gene BcChs6 or BC1G_15936.1); Botrytis cinerea, Botrytis cinerea B05.10 [Cui 2013]
- Q6WD22; Tribolium castaneum [Arakane 2005]
- Q6WD22, AUGUSTUS-3.0.2_14634 (Q6WD23) (Q6WD22: class-B CHS; red flour beetle, gene TcCHS-B; AUGUSTUS-3.0.2_14634 (Q6WD23): class-A CHS; red flour beetle, gene TcCHS-A); Tribolium castaneum [Arakane 2008]
- Q8T4U2; Manduca sexta [Merzendorfer 2003]
- Q8TFN5, Q8TFN6 (the fungus contains 10 chitin synthase isozymes of different classes, overview; Q8TFN5: CHSIII; isozyme CHS III; Q8TFN6: CHSI; isozye CHS I); Colletotrichum graminicola [Werner 2007]
- Q95UA6; Anopheles gambiae [Merzendorfer 2003]
- Q9GU17; Lucilia cuprina [Merzendorfer 2003, Merzendorfer 2006]
- Q9NHE6; Aedes aegypti [Merzendorfer 2003]

Reaction and mechanism:
- UDP-N-acetyl-alpha-D-glucosamine + [(1->4)-N-acetyl-beta-D-glucosaminyl]n = UDP + [(1->4)-N-acetyl-beta-D-glucosaminyl]n+1 (mechanism); Saccharomyces cerevisiae [Faehnrich 1981]

Natural substrates and products:
- CHS1 supports the tip growth of yeastlike cells; Ustilago maydis [Weber 2006]
- CHS2 plays a minor role during infection process and becomes crucial when the plant grows under optimal conditions; Ustilago maydis [Weber 2006]
- CHS3 is the most important chitin synthase for vegetative growth. Deletion of chs3 gene leads to cell death at 37°C; Cryptococcus neoformans [Banks 2005]
- CHS3 plays a minor role during infection process and becomes crucial when the plant grows under optimal conditions; Ustilago maydis [Weber 2006]
- CHS4 plays a minor role during infection process and becomes crucial when the plant grows under optimal conditions; Ustilago maydis [Weber 2006]
- CHS5 is localized at the growing bud and hyphal tips, indicating that they participate in tip growth. Chs5 is important for mating tube and dikaryotic hyphae formation; Ustilago maydis [Weber 2006]
- CHS6 is localized at the growing bud and hyphal tips, indicating that they participate in tip growth. Chs6 is important for mating tube and dikaryotic hyphae formation; Ustilago maydis [Weber 2006]
- CHS7 is localized at the growing bud and hyphal tips, indicating that they participate in tip growth. Chs7 is important for mating tube and dikaryotic hyphae formation; Ustilago maydis [Weber 2006]
- Chs2 synthesizes the primary septum after mitosis is completed. It is essential for proper cell separation and expected to be highly regulated. Chs2 is hyperactivated by a soluble yeast protease, which is expressed during logarithmic growth phase, when budding cells require Chs2 activity; Saccharomyces cerevisiae, Saccharomyces cerevisiae Y3437 [Martinez-Rucobo 2009]
- Chs4p (Cal2/Csd4/Skt5) is a protein factor physically interacting with Chs3p, the catalytic subunit of chitin synthase III (CSIII), and is indispensable for its enzymatic activity in vivo. Abolition of Chs4p prenylation causes about 60% decrease in CSIII activity, which is correlated with about 30% decrease in chitin content. Lack of Chs4p prenylation decreases the average chain length of the chitin polymer; Saccharomyces cerevisiae [Grabinska 2007]
- Chs4p is required for chitin synthase III activity and hence for chitin synthesis; Saccharomyces cerevisiae [Reyes 2007]
- ChsA and ChsC share overlapping roles in septum formation; Aspergillus nidulans [Ichinomiya 2005]
- CsmA and CsmB play compensatory roles that are essential for normal tip growth; Aspergillus nidulans [Takeshita 2006]
- MsCHS1 appears to be inversely regulated because its mRNA is detectable only during the molt at the time when tracheal growth occurs at the basal site of the midgut; Manduca sexta [Zimoch 2005]
- RNAi-mediated down-regulation of TcCHS2, but not TcCHS1, leads to cessation of feeding, a dramatic shrinkage in larval size and reduced chitin content in the midgut; Tribolium castaneum [Arakane 2005]
- WdChs1p is more responsible than WdChs2p for normal yeast cell reproductive growth because strains with defects in the latter exhibited no morphological abnormalities, whereas those with defects in WdChs1p are frequently impaired in one or more yeast developmental processes; Exophiala dermatitidis [Zheng 2006]
- chitin synthase B is very important in midgut formation and development; Spodoptera exigua [Kumar 2008]
- chitin synthesis and hydrolysis are not coupled, but both are regulated during yeast - hyphe morphogenesis in Candida albicans; Candida albicans [Selvaggini 2004]
- chitin synthesis is controlled by an intestinal proteolytic signalling cascade linking chitin synthase activity to the nutritional state of the larvae, overview; Manduca sexta [Broehan 2007]
- chitin, synthesized by chitin synthase, is essential for the structural integrity of the exoskeletal cuticle and midgut peritrophic membrane of insects; Tribolium castaneum [Arakane 2008]
- chs-1 is critical for eggshell production. Complete loss of function in a chs-1 deletion results in embryos that lack chitin in their eggshells and fail to divide; Caenorhabditis elegans [Zhang 2005]
- class II CaChs1p is involved in septum formation in both the yeast and hyphal forms and for cell integrity; Candida albicans [Munro 2001]
- class V chitin synthase is required for sustained cell growth at the temperature of infection, 37°C, with increased WdCHS5 mRNA synthesis being the major factor responsible for the increased WdCHS5 transcript; Exophiala dermatitidis [Liu 2007]
- class VII chitin synthase involved in septation is critical for pathogenicity in Fusarium oxysporum, gene chsVb is likely to function in polarized growth and confirm the critical importance of cell wall integrity in the complex infection process of this fungus, overview; Fusarium oxysporum [Martin-Urdiroz 2008]
- insect development is dependent on the precisely tuned expression of chitin synthase genes. Ecdysterone has a regulatory role on CHS-1 (DmeChSB) and CHS-2; Drosophila melanogaster [Merzendorfer 2006]
- knocking down chs-2 by RNAi causes a defect in the pharynx and leads to L1 larval arrest, indicating that chitin is involved in the development and function of the pharynx; Caenorhabditis elegans [Zhang 2005]
- shape and integrity of fungal cells is dependent on the skeletal polysaccharides in their cell walls of which beta-1,3-glucan and chitin are of principle importance, individual chitin synthase enzymes synthesize microfibrils of differing structure at specific locations in the Candida albicans cell wall, overview; Candida albicans [Lenardon 2007]
- splice variant 8a of TcCHS1 is required for both the larval-pupal and pupal-adult moults, whereas splice variant 8b is required only for the latter; Tribolium castaneum [Arakane 2005]
- the chitin synthase with a myosin-like motor domain is essential for hyphal growth, appressorium differentiation, and pathogenicity of the maize anthracnose fungus Colletotrichum graminicola, overview; Colletotrichum graminicola [Werner 2007]
- the enzyme is involved in larval development, and is important for the growth and development of cuticles and trachea in the beet armyworm, Spodoptera exigua, overview; Spodoptera exigua [Chen 2008]
- the hyphal-specific chitin synthase gene CHS2 is not essential for growth, dimorphism, or virulence. The class I CaChs2p enzyme is responsible for part of the hyphal chitin; Candida albicans [Gow 1994]
- UDP-N-acetyl-alpha-D-glucosamine + [(1->4)-N-acetyl-beta-D-glucosaminyl]n -> UDP + [(1->4)-N-acetyl-beta-D-glucosaminyl]n+1; Phytophthora sojae, Phytophthora capsici, Phytophthora sojae P6497, Phytophthora capsici JX1, Saccharomyces cerevisiae, Saccharomyces cerevisiae CGMCC2.145, Saprolegnia monoica, Aspergillus nidulans, Neurospora crassa, Yarrowia lipolytica, Aspergillus oryzae, Ustilago maydis, Pyricularia oryzae, Cryptococcus neoformans, Fusarium oxysporum, Fusarium verticillioides, Aspergillus fumigatus, Colletotrichum graminicola, Fusarium graminearum, Botrytis cinerea, Exophiala dermatitidis, Penicillium digitatum, Kluyveromyces lactis, Kluyveromyces lactis KHO70, Rhizopus arrhizus, Bombyx mori, Aspergillus fumigatus CEA17, Phytophthora infestans, Eurychasma dicksonii, Fusarium graminearum PH-1, Sogatella furcifera [Cheng 2019, Noureldin 2018, Brown 2016, Fernandes 2016, Rippert 2016, Salgado-Lugo 2016, Xu 2017, Thammahong 2017, Klinter 2019, Liu 2016, Wang 2019]
- UDP-N-acetyl-alpha-D-glucosamine + [1,4-(N-acetyl-beta-D-glucosaminyl)]n -> UDP + [1,4-(N-acetyl-beta-D-glucosaminyl)]n+1; Saccharomyces cerevisiae, Saccharomyces cerevisiae CGMCC 2.145, Candida tropicalis, Penicillium digitatum, Penicillium digitatum CECT 20796, Anopheles gambiae [Ji 2014, Ji 2016, Gandia 2014, Zhang 2013, Gyore 2014]
- UDP-N-acetyl-D-glucosamine + [1,4-(N-acetyl-beta-D-glucosaminyl)]n -> UDP + [1,4-(N-acetyl-beta-D-glucosaminyl)]n+1; Saccharomyces cerevisiae [Valdivieso 1999]
- UDP-N-acetyl-D-glucosamine + [1,4-(N-acetyl-beta-D-glucosaminyl)]n -> UDP + [1,4-(N-acetyl-beta-D-glucosaminyl)]n+1 (chitin synthase 1 is involved in repair functions at the end of cytokinesis, chitin synthase 2 is responsible for the synthesis of the primary septum that separates mother and daughter cells, chitin synthase 3 is responsible for the formation of the ring where most of the cell wall chitin is located); Aspergillus nidulans [Valdivieso 1999]
- UDP-N-acetyl-D-glucosamine + [1,4-(N-acetyl-beta-D-glucosaminyl)]n -> UDP + [1,4-(N-acetyl-beta-D-glucosaminyl)]n+1 (chitin synthase B is essential for hyphal growth); Aspergillus nidulans [Tatsuno 1997]
- UDP-N-acetyl-D-glucosamine + [1,4-(N-acetyl-beta-D-glucosaminyl)]n -> UDP + [1,4-(N-acetyl-beta-D-glucosaminyl)]n+1 (chitin synthase III activity is required for remedial septa formation in Saccharomyces cerevisiae); Saccharomyces cerevisiae [Cabib 2003]
- UDP-N-acetyl-D-glucosamine + [1,4-(N-acetyl-beta-D-glucosaminyl)]n -> UDP + [1,4-(N-acetyl-beta-D-glucosaminyl)]n+1 (chitin synthase III from Candida albicans plays an important role in maintaining cell wall integrity, being essential when invading surrounding tissues. Candida albicans strains deficient in CHS7, a key regulator of chitin synthase III, exhibit morphogenetic alterations and attenuated virulence); Candida albicans [Sanz 2005]
- UDP-N-acetyl-D-glucosamine + [1,4-(N-acetyl-beta-D-glucosaminyl)]n -> UDP + [1,4-(N-acetyl-beta-D-glucosaminyl)]n+1 (chitin synthase activity is required for normal development of nematodes and removal of this activity delays emergency of juveniles in Meloidogyne artiellia); Meloidogyne artiellia [Fanelli 2005]
- UDP-N-acetyl-D-glucosamine + [1,4-(N-acetyl-beta-D-glucosaminyl)]n -> UDP + [1,4-(N-acetyl-beta-D-glucosaminyl)]n+1 (chitin synthetase 2 is essential for primary septum formation, chitin synthetase 1 is a repair enzyme); Saccharomyces cerevisiae [Cabib 1991]
- UDP-N-acetyl-D-glucosamine + [1,4-(N-acetyl-beta-D-glucosaminyl)]n -> UDP + [1,4-(N-acetyl-beta-D-glucosaminyl)]n+1 (chitin synthetase 2 is responsible for chitin synthesis in vivo, chitin synthase 1 is not essential); Saccharomyces cerevisiae [Orlean 1987]
- UDP-N-acetyl-D-glucosamine + [1,4-(N-acetyl-beta-D-glucosaminyl)]n -> UDP + [1,4-(N-acetyl-beta-D-glucosaminyl)]n+1 (chitin synthetase 2 is the physiological agent for chitin deposition in strains with a disrupted CHS1 gene); Saccharomyces cerevisiae [Sburlati 1986]
- UDP-N-acetyl-D-glucosamine + [1,4-(N-acetyl-beta-D-glucosaminyl)]n -> UDP + [1,4-(N-acetyl-beta-D-glucosaminyl)]n+1 (chlorovirus CVK2 encodes a chitin synthase gene and produces hairy chitin polysaccharides on the infected cell surface); Chlorovirus CVK2 [Kawasaki 2002]
- UDP-N-acetyl-D-glucosamine + [1,4-(N-acetyl-beta-D-glucosaminyl)]n -> UDP + [1,4-(N-acetyl-beta-D-glucosaminyl)]n+1 (deletion of chsE causes a significant decrease in the chitin content of the cell wall during early sexual development. Expression of chsE is increased by substituting glucose with lactose or by addition of 0.6 M KCl or NaCl, but affected little by substituting glucose with sodium acetate. ChsE has a mode of expression distinct from those of the other chitin synthase genes, chsA, chsB and chsC); Aspergillus nidulans [Lee 2005]
- UDP-N-acetyl-D-glucosamine + [1,4-(N-acetyl-beta-D-glucosaminyl)]n -> UDP + [1,4-(N-acetyl-beta-D-glucosaminyl)]n+1 (existence of a unique secretory pathway based on chitosome microvesicles as the main conveyors of chitin synthetase to the cell surface); Neurospora crassa [Leal-Morales 1994a]
- UDP-N-acetyl-D-glucosamine + [1,4-(N-acetyl-beta-D-glucosaminyl)]n -> UDP + [1,4-(N-acetyl-beta-D-glucosaminyl)]n+1 (key enzyme in chitin biosynthesis); Absidia glauca [Machida 1993]
- UDP-N-acetyl-D-glucosamine + [1,4-(N-acetyl-beta-D-glucosaminyl)]n -> UDP + [1,4-(N-acetyl-beta-D-glucosaminyl)]n+1 (subapical branching may be regulated though an interplay between chitinolytic enzymes and chitin synthases, chitin synthase B may represent the main chitin synthase activity involved in apical hyphal extension); Aspergillus oryzae [Muller 2002]
- UDP-N-acetyl-D-glucosamine + [1,4-(N-acetyl-beta-D-glucosaminyl)]n -> UDP + [1,4-(N-acetyl-beta-D-glucosaminyl)]n+1 (the enzyme is likely to be essential to oogenesis and embryonic development); Brugia malayi [Harris 2000]

Substrates and products:
- CHS catalyzes the synthesis of chitin, the beta-1,4-linked polymer of N-acetylglucosamine; Tribolium castaneum [Arakane 2008]
- CHS2 interacts with the extracellular chymotrypsin-like protease CTLP1 in the midgut, overview; Manduca sexta [Broehan 2007]
- Chitin synthases are large membrane proteins that catalyze the polymerization of N-acetylglucosamine into chitin, a major component of the exoskeletons and peritrophic membranes of insects; Spodoptera exigua [Chen 2008]
- chitin synthase, CsmA contains a myosin motor-like domain; Aspergillus nidulans [Takeshita 2005]
- formation of chitin oligosaccharides and insoluble chitin, and by replacing GlcNAc with 2-acylamido analogues of GlcNAc. Synthesis of chitin oligosaccharides is strongly dependent on inclusion of GlcNAc in chitin synthase incubations, and N,N'-diacetylchitobiose is the major reaction product. Formation of both chitin oligosaccharides and insoluble chitin is also stimulated by GlcNAc2 and by N-propanoyl-, N-butanoyl-, and N-glycolylglucosamine; Saccharomyces cerevisiae [Gyore 2014]
- method optimzation to assay chitin synthase activity, overview; Anopheles gambiae [Zhang 2013]
- proper CSIII turnover is maintained through the endocytic internalization of Chs3p, overview; Saccharomyces cerevisiae [Reyes 2007]
- 6-O-dansyl-N-acetylglucosamine + [1,4-(N-acetyl-beta-D-glucosaminyl)]n -> ?; Kluyveromyces bulgaricus [Bahmed 2005]
- acetyl-D-glucosamine + [1,4-(N-acetyl-beta-D-glucosaminyl)]n -> UDP + [1,4-(N-acetyl-beta-D-glucosaminyl)]n+1; Kluyveromyces bulgaricus [Bahmed 2005]
- chitobiose + N-acetyl-D-glucosamine -> UDP + 1,4-(N-acetyl-beta-D-glucosaminyl)x; Saccharomyces cerevisiae [Faehnrich 1981]
- UDP-GlcNAc + GlcNAc -> UDP + N-acetyl-beta-D-glucosaminyl-(1,4)-N-acetyl-beta-D-glucosamine; Saccharomyces cerevisiae [Schmidt 2008]
- UDP-N-acetyl-alpha-D-glucosamine + [(1->4)-N-acetyl-beta-D-glucosaminyl]n -> UDP + [(1->4)-N-acetyl-beta-D-glucosaminyl]n+1; Thalassiosira pseudonana [Shao 2023]
- UDP-N-acetyl-alpha-D-glucosamine + [1,4-(N-acetyl-beta-D-glucosaminyl)]n -> UDP + [1,4-(N-acetyl-beta-D-glucosaminyl)]n+1; Bombyx mori, Saccharomyces cerevisiae [Zhuo 2014a, Kral 2015]
- UDP-N-acetyl-D-glucosamine + [(1-4)-N-acetyl-beta-D-glucosaminyl-]n -> UDP + [(1-4)-N-acetyl-beta-D-glucosaminyl-]n+1; Saccharomyces cerevisiae, Candida albicans [Plant 2008]

References:
[Sburlati 1986] Sburlati, A.; Cabib, E. Chitin synthetase 2, a presumptive participant in septum formation in Saccharomyces cerevisiae (1986), J. Biol. Chem., 261, 15147-15152.
[Machida 1993] Machida, S.; Saito, M. Purification and characterization of membrane-bound chitin synthase (1993), J. Biol. Chem., 268, 1702-1707.
[Cabib 1991] Cabib, E. Differential inhibition of chitin synthetases 1 and 2 from Saccharomyces cerevisiae by polyoxin D and nikkomycins (1991), Antimicrob. Agents Chemother., 35, 170-173.
[Faehnrich 1981] Faehnrich, M.; Ahlers, J. Improved assay and mechanism of the reaction catalyzed by the chitin synthase from Saccharomyces cerevisiae (1981), Eur. J. Biochem., 121, 113-118.
[Orlean 1987] Orlean, P. Two chitin synthases in Saccharomyces cerevisiae (1987), J. Biol. Chem., 262, 5732-5739.
[Leal-Morales 1994a] Leal-Morales, C.A.; Bracker, C.E.; Bartnicki-Garcia, S. Distribution of chitin synthetase and various membrane marker enzymes in chitosomes and other organelles of the slime mutant of Neurospora crassa (1994), Exp. Mycol., 18, 168-179.
[Valdivieso 1999] Valdivieso, M.H.; Duran, A.; Roncero, C. Chitin synthases in yeast and fungi (1999), EXS, 87, 55-69.
[Tatsuno 1997] Tatsuno, K.; Yamada-Okabe, H.; Takagi, M.; Arisawa, M.; Sudoh, M. Properties of yeast expressed Aspergillus nidulans chitin synthase B which is essential for hyphal growth (1997), FEMS Microbiol. Lett., 149, 279-284.
[Muller 2002] Muller, C.; McIntyre, M.; Hansen, K.; Nielsen, J. Metabolic engineering of the morphology of Aspergillus oryzae by altering chitin synthesis (2002), Appl. Environ. Microbiol., 68, 1827-1836.
[Kawasaki 2002] Kawasaki, T.; Tanaka, M.; Fujie, M.; Usami, S.; Sakai, K.; Yamada, T. Chitin synthesis in chlorovirus CVK2-infected Chlorella cells (2002), Virology, 302, 123-131.
[Harris 2000] Harris, M.T.; Lai, K.; Arnold, K.; Martinez, H.F.; Specht, C.A.; Fuhrman, J.A. Chitin synthase in the filarial parasite, Brugia malayi (2000), Mol. Biochem. Parasitol., 111, 351-362.
[Cabib 2003] Cabib, E.; Schmidt, M. Chitin synthase III activity, but not the chitin ring, is required for remedial septa formation in budding yeast (2003), FEMS Microbiol. Lett., 224, 299-305.
[Lee 2005] Lee, J.I.; Yu, Y.M.; Rho, Y.M.; Park, B.C.; Choi, J.H.; Park, H.M.; Maeng, P.J. Differential expression of the chsE gene encoding a chitin synthase of Aspergillus nidulans in response to developmental status and growth conditions (2005), FEMS Microbiol. Lett., 249, 121-129.
[Lee 2004] Lee, J.I.; Lee, M.Y.; Park, B.C.; Choi, J.H.; Park, H.M.; Maeng, P.J. Differential expression of the chitin synthase genes of Aspergillus nidulans, chsA, chsB and chsC, in response to developmental status and environmental factors (2004), Fungal Genet. Biol., 41, 635-646.
[Fanelli 2005] Fanelli, E.; Di Vito, M.; Jones, J.T.; De Giorgi, C. Analysis of chitin synthase function in a plant parasitic nematode, Meloidogyne artiellia, using RNAi (2005), Gene, 349, 87-95.
[Zimoch 2005] Zimoch, L.; Hogenkamp, D.G.; Kramer, K.J.; Muthukrishnan, S.; Merzendorfer, H. Regulation of chitin synthesis in the larval midgut of Manduca sexta (2005), Insect Biochem. Mol. Biol., 35, 515-527.
[Merzendorfer 2003] Merzendorfer, H.; Zimoch, L. Chitin metabolism in insects: structure, function and regulation of chitin synthases and chitinases (2003), J. Exp. Biol., 206, 4393-4412.
[Selvaggini 2004] Selvaggini, S.; Munro, C.A.; Paschoud, S.; Sanglard, D.; Gow, N.A. Independent regulation of chitin synthase and chitinase activity in Candida albicans and Saccharomyces cerevisiae (2004), Microbiology, 150, 921-928.
[Sanz 2005] Sanz, M.; Carrano, L.; Jimenez, C.; Candiani, G.; Trilla, J.A.; Duran, A.; Roncero, C. Candida albicans strains deficient in CHS7, a key regulator of chitin synthase III, exhibit morphogenetic alterations and attenuated virulence (2005), Microbiology, 151, 2623-2636.
[Munro 2001] Munro, C.A.K.W.; Buchan, A.; Henry, K.; Becker, J.M.; Brown, A.J.; Bulawa, C.E.; Gow, N.A.R. Chs1 of Candida albicans is an essential chitin synthase required for synthesis at the septum and for cell integrity (2001), Mol. Microbiol., 39, 1414-1426.
[Gow 1994] Gow, N.A.R.; Robbins, P.W.; Lester, J.W.; Brown, A.J.P.; Fonzi, W.A.; Chapman, T.; Kinsman, O.S. A hyphal-specific chitin synthase gene (CHS2) is not essential for growth, dimorphism, or virulence of Candida albicans (1994), Proc. Natl. Acad. Sci. USA, 91, 6126-6220.
[Zheng 2006] Zheng, L.; Mendoza, L.; Wang, Z.; Liu, H.; Park, C.; Kauffman, S.; Becker, J.M.; Szaniszlo, P.J. WdChs1p, a class II chitin synthase, is more responsible than WdChs2p (Class I) for normal yeast reproductive growth in the polymorphic, pathogenic fungus Wangiella (Exophiala) dermatitidis (2006), Arch. Microbiol., 185, 316-329.
[Zhang 2005] Zhang, Y.; Foster, J.M.; Nelson, L.S.; Ma, D.; Carlow, C.K. The chitin synthase genes chs-1 and chs-2 are essential for C. elegans development and responsible for chitin deposition in the eggshell and pharynx, respectively (2005), Dev. Biol., 285, 330-339.
[Ichinomiya 2005] Ichinomiya, M.; Yamada, E.; Yamashita, S.; Ohta, A.; Horiuchi, H. Class I and class II chitin synthases are involved in septum formation in the filamentous fungus Aspergillus nidulans (2005), Eukaryot. Cell, 4, 1125-1136.
[Banks 2005] Banks, I.R.; Specht, C.A.; Donlin, M.J.; Gerik, K.J.; Levitz, S.M.; Lodge, J.K. A chitin synthase and its regulator protein are critical for chitosan production and growth of the fungal pathogen Cryptococcus neoformans (2005), Eukaryot. Cell, 4, 1902-1912.
[Grabinska 2007] Grabinska, K.A.; Magnelli, P.; Robbins, P.W. Prenylation of Saccharomyces cerevisiae Chs4p affects chitin synthase III activity and chitin chain length (2007), Eukaryot. Cell, 6, 328-336.
[Arakane 2005] Arakane, Y.; Muthukrishnan, S.; Kramer, K.J.; Specht, C.A.; Tomoyasu, Y.; Lorenzen, M.D.; Kanost, M.; Beeman, R.W. The Tribolium chitin synthase genes TcCHS1 and TcCHS2 are specialized for synthesis of epidermal cuticle and midgut peritrophic matrix (2005), Insect Mol. Biol., 14, 453-463.
[Merzendorfer 2006] Merzendorfer, H. Insect chitin synthases: a review (2006), J. Comp. Physiol. B, 176, 1-15.
[Takeshita 2005] Takeshita, N.; Ohta, A.; Horiuchi, H. CsmA, a class V chitin synthase with a myosin motor-like domain, is localized through direct interaction with the actin cytoskeleton in Aspergillus nidulans (2005), Mol. Biol. Cell, 16, 1961-1970.
[Takeshita 2006] Takeshita, N.; Yamashita, S.; Ohta, A.; Horiuchi, H. Aspergillus nidulans class V and VI chitin synthases CsmA and CsmB, each with a myosin motor-like domain, perform compensatory functions that are essential for hyphal tip growth (2006), Mol. Microbiol., 59, 1380-1394.
[Weber 2006] Weber, I.; Assmann, D.; Thines, E.; Steinberg, G. Polar localizing class V myosin chitin synthases are essential during early plant infection in the plant pathogenic fungus Ustilago maydis (2006), Plant Cell, 18, 225-242.
[Bahmed 2005] Bahmed, K.; Quiles, F.; Wathier, M.; Bonaly, R.; Benallaoua, S.; Pucci, B.; Coulon, J. Use of dansyl N-acetyl glucosamine as substrate for chitin synthetase activities (2005), Proc. Biochem., 40, 2523-2529.
[Martinez-Rucobo 2009] Martinez-Rucobo, F.W.; Eckhardt-Strelau, L.; Terwisscha van Scheltinga, A.C. Yeast chitin synthase 2 activity is modulated by proteolysis and phosphorylation (2009), Biochem. J., 417, 547-554.
[Chen 2008] Chen, X.; Tian, H.; Zou, L.; Tang, B.; Hu, J.; Zhang, W. Disruption of Spodoptera exigua larval development by silencing chitin synthase gene A with RNA interference (2008), Bull. Entomol. Res., 98, 613-619.
[Kumar 2008] Kumar, N.S.; Tang, B.; Chen, X.; Tian, H.; Zhang, W. Molecular cloning, expression pattern and comparative analysis of chitin synthase gene B in Spodoptera exigua (2008), Comp. Biochem. Physiol. B, 149, 447-453.
[Martin-Urdiroz 2008] Martin-Urdiroz, M.; Roncero, M.I.; Gonzalez-Reyes, J.A.; Ruiz-Roldan, C. ChsVb, a class VII chitin synthase involved in septation, is critical for pathogenicity in Fusarium oxysporum (2008), Eukaryot. Cell, 7, 112-121.
[Liu 2007] Liu, H.; Szaniszlo, P.J. Transcription and expression analyses of WdCHS5, which encodes a class V chitin synthase with a myosin motor-like domain in Wangiella (Exophiala) dermatitidis (2007), FEMS Microbiol. Lett., 276, 99-105.
[Schmidt 2008] Schmidt, M.; Drgon, T.; Bowers, B.; Cabib, E. Hyperpolarized growth of Saccharomyces cerevisiae cak1P212S and cla4 mutants weakens cell walls and renders cells dependent on chitin synthase 3 (2008), FEMS Yeast Res., 8, 362-373.
[Chen 2007] Chen, X.; Yang, X.; Senthil Kumar, N.; Tang, B.; Sun, X.; Qiu, X.; Hu, J.; Zhang, W. The class A chitin synthase gene of Spodoptera exigua: molecular cloning and expression patterns (2007), Insect Biochem. Mol. Biol., 37, 409-417.
[Arakane 2008] Arakane, Y.; Specht, C.A.; Kramer, K.J.; Muthukrishnan, S.; Beeman, R.W. Chitin synthases are required for survival, fecundity and egg hatch in the red flour beetle, Tribolium castaneum (2008), Insect Biochem. Mol. Biol., 38, 959-962.
[Reyes 2007] Reyes, A.; Sanz, M.; Duran, A.; Roncero, C. Chitin synthase III requires Chs4p-dependent translocation of Chs3p into the plasma membrane (2007), J. Cell Sci., 120, 1998-2009.
[Broehan 2007] Broehan, G.; Zimoch, L.; Wessels, A.; Ertas, B.; Merzendorfer, H. A chymotrypsin-like serine protease interacts with the chitin synthase from the midgut of the tobacco hornworm (2007), J. Exp. Biol., 210, 3636-3643.
[Plant 2008] Plant, A.; Thompson, P.; Williams, D.M. Stereoselective synthesis of novel uracil polyoxin C conjugates as substrate analogues of chitin synthase (2008), J. Org. Chem., 73, 3714-3724.
[Lenardon 2007] Lenardon, M.D.; Whitton, R.K.; Munro, C.A.; Marshall, D.; Gow, N.A. Individual chitin synthase enzymes synthesize microfibrils of differing structure at specific locations in the Candida albicans cell wall (2007), Mol. Microbiol., 66, 1164-1173.
[Werner 2007] Werner, S.; Sugui, J.A.; Steinberg, G.; Deising, H.B. A chitin synthase with a myosin-like motor domain is essential for hyphal growth, appressorium differentiation, and pathogenicity of the maize anthracnose fungus Colletotrichum graminicola (2007), Mol. Plant Microbe Interact., 20, 1555-1567.
[Nishihara 2007a] Nishihara, M.; Watanabe, A.; Asada, Y. Isolation and characterization of the gene encoding a chitin synthase with a myosin motor-like domain from the edible basidiomycetous mushroom, Lentinula edodes, and its expression in the course of fruit-body formation (2007), Mycoscience, 48, 109-116.
[Abramczyk 2009a] Abramczyk, D.; Park, C.; Szaniszlo, P.J. Cytolocalization of the class V chitin synthase in the yeast, hyphal and sclerotic morphotypes of Wangiella (Exophiala) dermatitidis (2009), Fungal Genet. Biol., 46, 28-41.
[Odenbach 2009] Odenbach, D.; Thines, E.; Anke, H.; Foster, A.J. The Magnaporthe grisea class VII chitin synthase is required for normal appressorial development and function (2009), Mol. Plant Pathol., 10, 81-94.
[Abramczyk 2009b] Abramczyk, D.; Szaniszlo, P.J. Immunoaffinity purification of the class V chitin synthase of Wangiella (Exophiala) dermatitidis (2009), Prep. Biochem. Biotechnol., 39, 277-288.
[Larson 2011] Larson, T.M.; Kendra, D.F.; Busman, M.; Brown, D.W. Fusarium verticillioides chitin synthases CHS5 and CHS7 are required for normal growth and pathogenicity (2011), Curr. Genet., 57, 177-189.
[Qu 2012] Qu, M.; Yang, Q. Physiological significance of alternatively spliced exon combinations of the single-copy gene class A chitin synthase in the insect Ostrinia furnacalis (Lepidoptera) (2012), Insect Mol. Biol., 21, 395-404.
[Broeker 2011] Broeker, K.; Fehser, S.; Tenberge, K.; Moerschbacher, B. Two class III chitin synthases specifically localized in appressoria and haustoria of Puccinia graminis f. sp. tritici (2011), Physiol. Mol. Plant Pathol., 76, 27-33.
[Treitschke 2010] Treitschke, S.; Doehlemann, G.; Schuster, M.; Steinberg, G. The myosin motor domain of fungal chitin synthase V is dispensable for vesicle motility but required for virulence of the maize pathogen Ustilago maydis (2010), Plant Cell, 22, 2476-2494.
[Guerriero 2010] Guerriero, G.; Avino, M.; Zhou, Q.; Fugelstad, J.; Clergeot, P.H.; Bulone, V. Chitin synthases from Saprolegnia are involved in tip growth and represent a potential target for anti-oomycete drugs (2010), PLoS Pathog., 6, e1001070.
[Zhuo 2014a] Zhuo, W.; Chu, F.; Kong, L.; Tao, H.; Sima, Y.; Xu, S. Chitin synthase B: a midgut-specific gene induced by insect hormones and involved in food intake in Bombyx mori larvae (2014), Arch. Insect Biochem. Physiol., 85, 36-47.
[Kral 2015] Kral, K.; Bieg, T.; Nawrot, U.; W?odarczyk, K.; Lalik, A.; Hahn, P.; Wandzik, I. New monomeric and dimeric uridinyl derivatives as inhibitors of chitin synthase (2015), Bioorg. Chem., 61, 13-20.
[Ji 2014] Ji, Q.; Yang, D.; Wang, X.; Chen, C.; Deng, Q.; Ge, Z.; Yuan, L.; Yang, X.; Liao, F. Design, synthesis and evaluation of novel quinazoline-2,4-dione derivatives as chitin synthase inhibitors and antifungal agents (2014), Bioorg. Med. Chem., 22, 3405-3413.
[Cui 2013] Cui, Z.; Wang, Y.; Lei, N.; Wang, K.; Zhu, T. Botrytis cinerea chitin synthase BcChsVI is required for normal growth and pathogenicity (2013), Curr. Genet., 59, 119-128.
[Ji 2016] Ji, Q.; Ge, Z.; Ge, Z.; Chen, K.; Wu, H.; Liu, X.; Huang, Y.; Yuan, L.; Yang, X.; Liao, F. Synthesis and biological evaluation of novel phosphoramidate derivatives of coumarin as chitin synthase inhibitors and antifungal agents (2016), Eur. J. Med. Chem., 108, 166-176.
[Gandia 2014] Gandia, M.; Harries, E.; Marcos, J.F. The myosin motor domain-containing chitin synthase PdChsVII is required for development, cell wall integrity and virulence in the citrus postharvest pathogen Penicillium digitatum (2014), Fungal Genet. Biol., 67, 58-70.
[Zhang 2013] Zhang, X.; Yan Zhu, K. Biochemical characterization of chitin synthase activity and inhibition in the African malaria mosquito, Anopheles gambiae (2013), Insect Sci., 20, 158-166.
[Gyore 2014] Gyore, J.; Parameswar, A.R.; Hebbard, C.F.; Oh, Y.; Bi, E.; Demchenko, A.V.; Price, N.P.; Orlean, P. 2-Acylamido analogues of N-acetylglucosamine prime formation of chitin oligosaccharides by yeast chitin synthase 2 (2014), J. Biol. Chem., 289, 12835-12841.
[Weiss 2013] Weiss, I.M.; Lueke, F.; Eichner, N.; Guth, C.; Clausen-Schaumann, H. On the function of chitin synthase extracellular domains in biomineralization (2013), J. Struct. Biol., 183, 216-225.
[Zhuo 2014b] Zhuo, W.; Fang, Y.; Kong, L.; Li, X.; Sima, Y.; Xu, S. Chitin synthase A: a novel epidermal development regulation gene in the larvae of Bombyx mori (2014), Mol. Biol. Rep., 41, 4177-4186.
[Cheng 2019] Cheng, W.; Lin, M.; Qiu, M.; Kong, L.; Xu, Y.; Li, Y.; Wang, Y.; Ye, W.; Dong, S.; He, S.; Wang, Y. Chitin synthase is involved in vegetative growth, asexual reproduction and pathogenesis of Phytophthora capsici and Phytophthora sojae (2019), Environ. Microbiol., 21, 4537-4547 .
[Noureldin 2018] Noureldin, N.A.; Kothayer, H.; Lashine, E.M.; Baraka, M.M.; Huang, Y.; Li, B.; Ji, Q. Design, synthesis and biological evaluation of novel quinazoline-2,4-diones conjugated with different amino acids as potential chitin synthase inhibitors (2018), Eur. J. Med. Chem., 152, 560-569 .
[Brown 2016] Brown, C.; Szpryngiel, S.; Kuang, G.; Srivastava, V.; Ye, W.; McKee, L.S.; Tu, Y.; Maeler, L.; Bulone, V. Structural and functional characterization of the microtubule interacting and trafficking domains of two oomycete chitin synthases (2016), FEBS J., 283, 3072-3088 .
[Fernandes 2016] Fernandes, C.; Gow, N.; Goncalves, T. The importance of subclasses of chitin synthase enzymes with myosin-like domains for the fitness of fungi (2016), Fungal Biol. Rev., 30, 1-14 .
[Rippert 2016] Rippert, D.; Heinisch, J.J. Investigation of the role of four mitotic septins and chitin synthase 2 for cytokinesis in Kluyveromyces lactis (2016), Fungal Genet. Biol., 94, 69-78 .
[Salgado-Lugo 2016] Salgado-Lugo, H.; Sanchez-Arreguin, A.; Ruiz-Herrera, J. Heterologous expression of an active chitin synthase from Rhizopus oryzae (2016), Fungal Genet. Biol., 97, 10-17 .
[Xu 2017] Xu, G.; Zhang, J.; Lyu, H.; Liu, J.; Ding, Y.; Feng, Q.; Song, Q.; Zheng, S. BmCHSA-2b, a Lepidoptera specific alternative splicing variant of epidermal chitin synthase, is required for pupal wing development in Bombyx mori (2017), Insect Biochem. Mol. Biol., 87, 117-126 .
[Thammahong 2017] Thammahong, A.; Caffrey-Card, A.K.; Dhingra, S.; Obar, J.J.; Cramer, R.A. Aspergillus fumigatus trehalose-regulatory subunit homolog moonlights to mediate cell wall homeostasis through modulation of chitin synthase activity (2017), mBio, 8, e00056-17 .
[Klinter 2019] Klinter, S.; Bulone, V.; Arvestad, L. Diversity and evolution of chitin synthases in oomycetes (Straminipila Oomycota) (2019), Mol. Phylogenet. Evol., 139, 106558 .
[Liu 2016] Liu, Z.; Zhang, X.; Liu, X.; Fu, C.; Han, X.; Yin, Y.; Ma, Z. The chitin synthase FgChs2 and other FgChss co-regulate vegetative development and virulence in F. graminearum (2016), Sci. Rep., 6, 34975 .
[Wang 2019] Wang, Z.; Yang, H.; Zhou, C.; Yang, W.J.; Jin, D.C.; Long, G.Y. Molecular cloning, expression, and functional analysis of the chitin synthase 1 gene and its two alternative splicing variants in the white-backed planthopper, Sogatella furcifera (Hemiptera Delphacidae) (2019), Sci. Rep., 9, 1087 .
[Shao 2023] Shao, Z.; Ampomah, O.; Vieira, F.R.J.; Dorrell, R.G.; Li, S.; Tirichine, L.; Bulone, V.; Duan, D.; Bowler, C. Characterization of a marine diatom chitin synthase using a combination of meta-omics, genomics, and heterologous expression approaches (2023), mSystems, 8, e0113122.